BTRC: innate immunity interactions
Curated in InnateDB. Organism: Homo sapiens.

CUL1 physically associates with BTRC (physical association). anti tag coimmunoprecipitation, epithelial cell, embryonic kidney cell line, PMID 21145461